MNXR167059: reaction in the MetaNetX namespace

Reaction: medicarpin + H2O = 4'-methoxyisoflavan-2',4,7-triol
Mass and charge balanced.

The same reaction in each source database:
- Rhea 35407: medicarpin + H2O = 4'-methoxyisoflavan-2',4,7-triol
